# abcg
Organism: Homo sapiens
Source: Almen2009, functional category of intercellular communication
Parent category: transporter

Members (4):
ABCG2, ABCG4, ABCG5, ABCG8